Tezacaftor and ivacaftor
KEGG drug D11042
Also called: Symdeko (TN)

## Properties
* Component: Tezacaftor, Ivacaftor

## Efficacy
* Cystic fibrosis treatment

## Diseases
* Cystic fibrosis (CFTR F508del homozygous mutation)
* Cystic fibrosis (at least one mutation in CFTR)

## Targets
* CFTR* [HSA_VAR:1080v1]

## Pathways of the targets
* ABC transporters (hsa02010)
* Tight junction (hsa04530)
* Gastric acid secretion (hsa04971)
* Pancreatic secretion (hsa04972)
* Bile secretion (hsa04976)

## Classification
* Anatomical Therapeutic Chemical (ATC) classification > R RESPIRATORY SYSTEM > R07 OTHER RESPIRATORY SYSTEM PRODUCTS > R07A OTHER RESPIRATORY SYSTEM PRODUCTS > R07AX Other respiratory system products > R07AX31 Ivacaftor and tezacaftor
* USP drug classification > Respiratory Tract/Pulmonary Agents > Cystic Fibrosis Agents > Transmembrane Conductance Regulator Modulators > Ivacaftor/ Tezacaftor
* Target-based classification of drugs > Transporters > ABC transporters > ABCC subfamily > CFTR* [HSA_VAR:1080v1]
* New drug approvals in the USA [br08319.html] > New molecular entities and new therapeutic biological products
* New drug approvals in Europe [br08329.html] > European public assessment reports (EPAR) authorised medicine
* New drug approvals in the USA, Europe and Japan [br08328.html] > Approval dates by FDA, EMA and PMDA
* Pharmacogenomic biomarkers [br08341.html] > Germline mutations in genetic disorder treatments

## Comment
* ATC code: R07AX31
* Product: D11042<US>

## Cross-references
* CAS: 1969264-35-4
* PubChem: 355052576
